Paper: PMC3785124
Pathway figure: Wnt pathway involved in the osteogenic and adipogenic differentiation of huAFMSCs
